# Multidrug resistance protein 1 (ATP-dependent permease MDL1, mitochondrial, mdl1, UniProt Q9Y7M7)

Organism: Schizosaccharomyces pombe 972h-

## Function
Mediates export of peptides generated upon proteolysis of mitochondrial inner membrane proteins.

## Transport
Paracetamol sulfate [Cytoplasm] + Water [Cytoplasm] + Adenosine triphosphate [Cytoplasm] => Paracetamol sulfate [Extracellular Space] + Phosphate [Cytoplasm] + Adenosine diphosphate [Cytoplasm]; enzyme in Liver, Hepatocyte, Cell Membrane
Acetaminophen glucuronide [Liver, Cytoplasm] + Water [Liver, Cytoplasm] + Adenosine triphosphate [Liver, Cytoplasm] => Acetaminophen glucuronide [Extracellular Space] + Phosphate [Liver, Cytoplasm] + Adenosine diphosphate [Liver, Cytoplasm]; enzyme in Liver, Hepatocyte, Cell Membrane